Organism: Pseudomonas aeruginosa PAO1
Location: Periplasmic
General function: alginic acid acetylation, alginic acid acetylation, response to stimulus

Protein: alginate o-acetyltransferase AlgF (algF, PA3550)